Curated chemical-gene interactions, Comparative Toxicogenomics Database
Organism: Mus musculus

The compound results in increased expression of mRNA:
- Tac1 (PMID 21294877)

Compound: Angiotensins (MeSH D000809)
